Participants:
- 4-methoxyestrone: CHEBI:136972; formula C19H24O3, charge 0; SMILES COc1c(O)ccc2c1CC[C@@H]1[C@@H]2CC[C@]2(C)C(=O)CC[C@@H]12
- UDP-alpha-D-glucuronate [UDP-α-D-glucuronate(3−)]: CHEBI:58052; formula C15H19N2O18P2, charge -3; SMILES O=C([O-])[C@H]1O[C@H](OP(=O)([O-])OP(=O)([O-])OC[C@H]2O[C@@H](n3ccc(=O)[nH]c3=O)[C@H](O)[C@@H]2O)[C@H](O)[C@@H](O)[C@@H]1O
- 4-methoxyestrone 3-O-(beta-D-glucuronate) [4-methoxyestrone 3-O-(β-D-glucuronide)(1−)]: CHEBI:136973; formula C25H31O9, charge -1; SMILES COc1c(O[C@@H]2O[C@H](C(=O)[O-])[C@@H](O)[C@H](O)[C@H]2O)ccc2c1CC[C@@H]1[C@@H]2CC[C@]2(C)C(=O)CC[C@@H]12
- UDP [UDP(3−)]: CHEBI:58223; formula C9H11N2O12P2, charge -3; SMILES O=c1ccn([C@@H]2O[C@H](COP(=O)([O-])OP(=O)([O-])[O-])[C@@H](O)[C@H]2O)c(=O)[nH]1
- H(+) [hydron]: CHEBI:15378; formula H, charge 1; SMILES [H+]
Reaction SMILES (left to right): [H][C@@]12CCC3=C(C=CC(O)=C3OC)[C@@]1([H])CC[C@]1(C)C(=O)CC[C@@]21[H].O=C1C=CN([C@@H]2O[C@H](COP(=O)([O-])OP(=O)([O-])O[C@H]3O[C@H](C(=O)[O-])[C@@H](O)[C@H](O)[C@H]3O)[C@@H](O)[C@H]2O)C(=O)N1>>[H][C@@]12CCC3=C(C=CC(O[C@@H]4O[C@H](C(=O)[O-])[C@@H](O)[C@H](O)[C@H]4O)=C3OC)[C@@]1([H])CC[C@]1(C)C(=O)CC[C@@]21[H].O=C1C=CN([C@@H]2O[C@H](COP(=O)([O-])OP(=O)([O-])[O-])[C@@H](O)[C@H]2O)C(=O)N1.[H+]
Status: approved, chemically balanced.

Enzymes curated in Swiss-Prot (2 proteins, 2 organisms):
- Homo sapiens (Human): UGT1A8, UDP-glucuronosyltransferase 1A8 (Q9HAW9; physiological direction left-to-right; experimental; PMID:15472229)
- Rattus norvegicus (Rat): Ugt1a8, UDP-glucuronosyltransferase 1A8 (Q64634; physiological direction left-to-right; by similarity)

Literature: PMID:15472229

These participants make up RHEA:53068: 4-methoxyestrone + UDP-alpha-D-glucuronate = 4-methoxyestrone 3-O-(beta-D-glucuronate) + UDP + H(+)
Gene Ontology function: GO:0015020 glucuronosyltransferase activity
Specific form of: alcohol glucuronate acceptor + UDP-alpha-D-glucuronate = a beta-D-glucuronoside + UDP + H(+) (RHEA:63692)
